A lipid-related gene of Homo sapiens (LIPID MAPS Proteome Database).

EC Number: 2.3.1.-
Biophysicochemical Properties: Kinetic parameters: KM=41.29 uM for palmitoyl-CoA ; KM=36.65 uM for stearoyl-CoA ; KM=72.68 uM for oleoyl-CoA ; KM=201.4 uM for linoleoyl-CoA ; KM=71.56 uM for arachidonoyl-CoA ; KM=72.19 uM for 1-palmitoyl-lysophosphatidylcholine ; Vmax=1782 nmol/min/mg enzyme with palmitoyl-CoA and 1-palmitoyl- lysophosphatidylcholine as substrates ; Vmax=996 nmol/min/mg enzyme with stearoyl-CoA and 1-palmitoyl- lysophosphatidylcholine as substrates ; Vmax=4698 nmol/min/mg enzyme with oleoyl-CoA and 1-palmitoyl- lysophosphatidylcholine as substrates ; Vmax=18148 nmol/min/mg enzyme with linoleoyl-CoA and 1- palmitoyl-lysophosphatidylcholine as substrates ; Vmax=6247 nmol/min/mg enzyme with arachidonoyl-CoA and 1- palmitoyl-lysophosphatidylcholine as substrates ;
Catalytic Activity: Acyl-CoA + 1-acyl-sn-glycero-3- phosphatidylserine = CoA + 1,2-diacyl-sn-glycero-3- phosphatidylserine.
Catalytic Activity: Acyl-CoA + 1-acyl-sn-glycero-3-phosphocholine = CoA + 1,2-diacyl-sn-glycero-3-phosphocholine.
Enzyme Regulation: Activity is inhibited by thimerosal.
Function: Acyltransferase which mediates the conversion of lysophosphatidylcholine (1-acyl-sn-glycero-3-phosphocholine or LPC) into phosphatidylcholine (1,2-diacyl-sn-glycero-3- phosphocholine or PC) (LPCAT activity). Catalyzes also the conversion of lysophosphatidylserine (1-acyl-2-hydroxy-sn-glycero- 3-phospho-L-serine or LPS) into phosphatidylserine (1,2-diacyl-sn- glycero-3-phospho-L-serine or PS) (LPSAT activity). Has also weak lysophosphatidylethanolamine acyltransferase activity (LPEAT activity). Favors polyunsaturated fatty acyl-CoAs as acyl donors compared to saturated fatty acyl-CoAs. Seems to be the major enzyme contributing to LPCAT activity in the liver. Lysophospholipid acyltransferases (LPLATs) catalyze the reacylation step of the phospholipid remodeling pathway also known as the Lands cycle. {ECO
Pathway: Lipid metabolism; phospholipid metabolism.
Similarity: Belongs to the membrane-bound acyltransferase family.
Subcellular Location: Endoplasmic reticulum membrane ; Multi-pass membrane protein .
Tissue Specificity: Highly expressed in liver, pancreas and adipose tissue. Very low expression in skeletal muscle and heart. Detected in neutrophils. {ECO
KEGG pathways: Glycerophospholipid metabolism
Reactome pathways: Acyl chain remodelling of PC; Acyl chain remodelling of PE; Acyl chain remodelling of PS
GO function: 1-acylglycerophosphocholine O-acyltransferase activity (IMP)
GO process: glycerophospholipid biosynthetic process (TAS); phosphatidylcholine acyl-chain remodeling (TAS); phosphatidylethanolamine acyl-chain remodeling (TAS); phosphatidylserine acyl-chain remodeling (TAS); phospholipid metabolic process (TAS); regulation of plasma lipoprotein particle levels (IEA); small molecule metabolic process (TAS)
GO component: endoplasmic reticulum membrane (TAS); integral component of membrane (IEA); membrane (IDA)
Domains: Membrane bound O-acyl transferase, MBOAT

This is LPCAT3, lysophosphatidylcholine acyltransferase 3 (Homo sapiens).